A compound

Properties
Formula: C18H26O
Exact mass: 258.1984
Mol weight: 258.40

Reactions
all-trans-10'-Apo-beta-carotenal + Oxygen <=> this compound + (2E,4E,6E)-4-Methylocta-2,4,6-trienedial (R10560, EC 1.13.11.70)
all-trans-8'-Apo-beta-carotenal + Oxygen <=> this compound + 2,6-Dimethyldeca-2,4,6,8-tetraenedial (R11052, EC 1.13.11.82)

This compound is 13-Apo-beta-carotenone.
KEGG compound C20696

Cross-references
PubChem: 172232416
